MAFA (MAF bZIP transcription factor A)
Homo sapiens, TRRUST v2

Content: regulatory links found by sentence-based text mining and checked by hand

Activated targets (1):
- PC (pyruvate carboxylase): PMID 17149590

Targets, direction not stated (1):
- INS (insulin): PMID 16461554, 21830322
